Automatic matches of the figure's words to Homo sapiens gene names (unchecked): NTRK2, EGFR, CD276, FOS

Caption: Spatial Enrichment and Cooperative Signal Amplification of NTRK2/MAPK Axis in ESCC Tissues. Created with BioRender.com. T, J. (2025) https://BioRender.com/niwf8vj. Note: Spatial omics and spatial proteomics analyses revealed that TrkB-overexpressing regions (TrkB+) are frequently accompanied by upregulation of immunosuppressive molecules PD-L1 and CD276, and show spatial co-enrichment with MAPK-active zones. In perivascular areas, MAPK downstream components—such as MAP2K1, FOS, and p-ERK—are markedly upregulated, establishing a parallel signal amplification pattern. When EGFR signaling is inhibited, TrkB can maintain ERK activation through bypass pathways, thereby sustaining the activity of resistant niches
Paper: Atlas-Guided Nanocarrier Strategies Targeting Spatial NTRK2/MAPK Signaling in EGFR-TKI-Resistant Niches of Esophageal Squamous Cell Carcinoma. Xiusen Zhang, et al. Pharmaceutics. 2026 Feb;18(2). PMC12944126, F9
Pathway figure: Spatial Enrichment and Cooperative Signal Amplification of NTRK2/MAPK Axis in ESCC Tissues
